EC 2.1.1.20: glycine N-methyltransferase

Other names: glycine methyltransferase
Class: Transferases (EC 2.-.-.-) > Transferring one-carbon groups (EC 2.1.-.-) > Methyltransferases (EC 2.1.1.-)
Reaction catalysed:
- glycine + S-adenosyl-L-methionine = sarcosine + S-adenosyl-L-homocysteine + H(+)
Rhea reactions: glycine + S-adenosyl-L-methionine = sarcosine + S-adenosyl-L-homocysteine + H(+) (RHEA:19937)
Comments:
- Thought to play an important role in the regulation of methyl group metabolism in the liver and pancreas by regulating the ratio between S-adenosyl-L-methionine and S-adenosyl-L-homocysteine.
- Inhibited by 5-methyltetrahydrofolate pentaglutamate.
- Sarcosine, which has no physiological role, is converted back into glycine by the action of EC 1.5.8.3.

Swiss-Prot proteins (5 in 5 organisms):
- Homo sapiens (Human): GNMT (Q14749)
- Mus musculus (Mouse): Gnmt (Q9QXF8)
- Oryctolagus cuniculus (Rabbit): GNMT (Q29513)
- Rattus norvegicus (Rat): Gnmt (P13255)
- Sus scrofa (Pig): GNMT (Q29555)
